SynGO synapse annotation of Grn
Organism: Mus musculus
Type: Gene Ontology causal activity model
Rationale: Fig.1: "Progranulin from PCs Counteracts CF Synapse Elimination from P11 to P16" Fig.2: "Progranulin in PCs Reinforces the Strongest CFs, Promotes Their Extension along PC Dendrites, and Contributes to Normal Gait". Experimental description: - "Numbers of tested PCs are indicated in parentheses (P8-P10, 3 mice for each genotype; P11-P12, 3 mice for each genotype..."

Annotated activities:
1. activity of Grn [PMID 29398357]
   part of: maintenance of synapse structure (occurs in cerebellar climbing fiber to Purkinje cell synapse) [PMID 29398357]

Gene products: Grn